The Amaryllidaceae alkaloid biosynthetic pathway: The AmAl precursor 4′-O-methylnorbelladine biosynthetic pathway
Amaryllidaceae alkaloids: identification and partial characterization of montanine production in Rhodophiala bifida plant. Andressa Reis, et al. Sci Rep. 2019;9:8471. PMC6559983, Figure 1

The Amaryllidaceae alkaloid biosynthetic pathway: The AmAl precursor 4′-O-methylnorbelladine biosynthetic pathway. Abrev.: L-Phe (L-phenylalanine), N4OMT (norbelladine 4′-O-methyltransferase) and CYP96T1 (Cytochrome P450 enzyme of 4′-O-methylnorbelladine).
